Reaction: arachidonoyl-L-carnitine (MNXM42492) [side 1] = arachidonoyl-L-carnitine (MNXM42492) [side 2]
Mass and charge balanced. Transport between compartments.
Compounds:
- arachidonoyl-L-carnitine (MNXM42492; chebi:189711), C27H45NO4, charge 0, SMILES CCCCC/C=C\C/C=C\C/C=C\C/C=C\CCCC(=O)O[C@H](CC(=O)[O-])C[N+](C)(C)C

The same reaction in each source database:
- BiGG: C20:4 carnitine [mitochondrion] = C20:4 carnitine [cytosol]
- VMH: C20:4 carnitine [cytosol] => C20:4 carnitine [mitochondrion]
- VMH: Eicosatetranoyl carnitine [cytosol] => Eicosatetranoyl carnitine [mitochondrion]

Names: Arachidonic acid transport into the mitochondria

Source identifiers: BiGG C204CRNt, VMH C204CRNt, VMH EICOSTETCRNt
MetaNetX MNXR96401
